MNXR114715: dTDP-4-deoxy-4-thio-alpha-D-digitoxose:calicheamicin-T0 4-deoxy-4-thio-alpha-D-digitoxosyltransferase

Reaction: dTDP (MNXM152) + 4-Deoxy-4-thio-alpha-D-digitoxosyl-calicheamicin T0 (MNXM164296) + 3 H(+) (MNXM1) = Calicheamicin T0 (MNXM164659) + dTDP-4-deoxy-4-thio-alpha-D-digitoxose (MNXM164745)
Mass and charge balanced.
EC numbers: 2.4.1.-

The same reaction in each source database:
- KEGG R11418 (dTDP-4-deoxy-4-thio-alpha-D-digitoxose:calicheamicin-T0 4-deoxy-4-thio-alpha-D-digitoxosyltransferase): dTDP-4-deoxy-4-thio-alpha-D-digitoxose + Calicheamicin T0 <=> dTDP + 4-Deoxy-4-thio-alpha-D-digitoxosyl-calicheamicin T0
